# C1b-C1x:O2b+*-*+C1y:C2b-C1y; C1b-C2x:*-*:C1b+C2c-C1x+C2y; C2b-C1y:*-C1x:C1b+C2c-C1x+C1z; C2b-C1y:*-C1z:C1b+C2c-C1x+C2y; C2c-C1z:*-C1y:C1a+C1a+C2b-C1a+C1a+C1y
KEGG reaction class RC01465 (atom-type changes at the reaction centre, the different atoms and the matched atoms)

[Substrate-product pairs]
Geranyl diphosphate / (+)-alpha-Pinene
Geranyl diphosphate / (-)-alpha-Pinene

[Reactions]
Geranyl diphosphate <=> (+)-alpha-Pinene + Diphosphate (R09974)
Geranyl diphosphate <=> (-)-alpha-Pinene + Diphosphate (R05765)

[Pathways]
Monoterpenoid biosynthesis (rn00902)
Metabolic pathways (rn01100)
Biosynthesis of secondary metabolites (rn01110)

[Orthologs]
(-)-alpha/(-)-beta-pinene synthase [EC:4.2.3.119 4.2.3.120] (K07384)
